Ortholog: histidinol-phosphatase
KEGG ortholog K05602
Symbol: hisN
EC: 3.1.3.15

[Reactions catalysed]
* L-Histidinol phosphate + H2O <=> L-Histidinol + Orthophosphate (R03013)

[Pathways]
* Histidine metabolism (map00340)
* Metabolic pathways (map01100)
* Biosynthesis of secondary metabolites (map01110)
* Biosynthesis of amino acids (map01230)

[Modules]
* Histidine biosynthesis, PRPP => histidine (M00026)

[Functional classification]
* Enzymes > 3. Hydrolases > 3.1  Acting on ester bonds > 3.1.3  Phosphoric-monoester hydrolases > 3.1.3.15  histidinol-phosphatase

[Genes in model organisms]
* Danio rerio (zebrafish): afdnb
* Mycobacterium tuberculosis H37Rv: Rv3137

[Cross-references]
* COG: COG0483
* GO: 0004401

[References]
* Mormann S et al. Random mutagenesis in Corynebacterium glutamicum ATCC 13032 using an IS6100-based transposon vector identified the last unknown gene in the histidine biosynthesis pathway. BMC Genomics 7:205 (2006) doi:10.1186/1471-2164-7-205
